Caption: Metabolic pathways putatively identified as the main disturbances on the polar metabolome of TNBC tumors after the exposure to cDDP or Pd2Spm complex. The blue and red arrows illustrate the direction of variation, distinguishing each treated mice group, with blue for cDDP and red for Pd2Spm, while arrow width is proportional to the statistical significance (ES and p-value) of each variation compared to control levels; arrows in brackets represent variations that are not statistical relevant (p-value > 0.05). Amino acids involved in anapleurotic reactions and classified as ketogenic and glucogenic are represented in circles and rectangles, respectively. Abbreviations: Ado, adenosine; DMG, dimethylglycine; IMP, inosine monophosphate; MA, methylamine; OXPHOS, oxidative phosphorylation; PPP, pentose phosphate pathway; PRPP, phosphoribosyl diphosphate; PTE, phosphatidylethanolamine; TMA, trimethylamine; TMAO, trimethylamine N-oxide; UDP, uridine diphosphate; UMP, uridine monophosphate. Other metabolite abbreviations are defined in the captions of and .
Paper: Impact of the Pd2Spm (Spermine) Complex on the Metabolism of Triple-Negative Breast Cancer Tumors of a Xenograft Mouse Model. Tatiana J. Carneiro, et al. Int J Mol Sci. 2021 Oct;22(19):10775. PMC8509401, F6
Pathway figure: Impact of the Pd2Spm (Spermine) Complex on the Metabolism of Triple-Negative Breast Cancer Tumors of a Xenograft Mouse Model
